A glycan

Properties:
Mass: 370.3
Composition: (GlcA)2

This glycan is Glycyrrhizin.
KEGG glycan G09322
Also called: (GlcA)2

Cross-references:
CCSD
GlyTouCan: G77847ZT
JCGGDB: JCGG-STR014637
